Pathway: peptidyl-diphthamide biosynthesis
Organism: Methanopyrus kandleri (strain AV19 / DSM 6324 / JCM 9639 / NBRC 100938)

Class: Protein modification

Member: Diphthine synthase, gene dphB (MK0747), UniProt Q8TXC7, EC 2.1.1.98
  2-[(3S)-amino-3-carboxypropyl]-L-histidyl-[translation elongation factor 2] + 3 S-adenosyl-L-methionine = diphthine-[translation elongation factor 2] + 3 S-adenosyl-L-homocysteine + 3 H(+) [RHEA:36415]
  Evidence for the pathway: by sequence model
